Text mining of the figure suggests these Homo sapiens genes: TRPC1, SRC, MTOR, MGMT, JUN, FOS

Caption: Cartoon illustrating signaling pathways activated by temozolomide (TMZ) in glioma cells. TMZ plays a dual role by both (1) inhibiting cell proliferation (pink solid line) and (2) inducing acquired TMZ resistance via the upregulation of MGMT. The latter effect requires [Ca2+]i-dependent glycogenolysis via the Na,K-ATPase/ERK1/2signaling pathway (green solid lines). Activation of the second pathway leads to an increase in [Ca2+]i by TRPC1 in the cell membrane and IP3R in the ER, which act upon the intracellular Ca2+-sensitive site of calmodulin (CaM) protein, possibly activating glycogen phosphorylase activation and the subsequent stimulation of glycogenolysis, necessary for pathway function. The ouabain signaling pathway is shown at the top of the figure. Na,K-ATPase was activated possibly by glycogenolysis and trans-activated by the MAPK pathway, which was confirmed by our own previous studies and our current inhibitor studies. Inhibitory effects on the upregulation of MGMT expression, after addition of TMZ, are shown in brown ovals. No effect of other inhibitors on [Ca2+]i release and upregulation of Na,K-ATPase, ERK1/2, and MGMT are shown in green ovals.
Paper: Glycogenolysis in Acquired Glioma Resistance to Temozolomide: A Role for the [Ca2+]i-dependent Activation of Na,K-ATPase/ERK1/2 Signaling. Junnan Xu, et al. Front Pharmacol. 2018;9:873. PMC6090282, FIGURE 13
Pathway figure: Signaling pathways activated by temozolomide in glioma cells
